20-deoxo-20-dihydro-12,13-deepoxyrosamicin (cpd34566) in ModelSEED biochemistry

formula C31H54NO7, charge 1, mass 552.77; SMILES CC[C@H]1C[C@@H](C)C(=O)/C=C/C(C)=C/[C@H](C)[C@@H](CC)OC(=O)C[C@@H](O)[C@H](C)[C@H]1O[C@H]1O[C@H](C)C[C@H]([NH+](C)C)[C@H]1O; InChIKey JXDJMMZRVGWZJB-KBQANNOCSA-O

MetaCyc CPD-18072

Formed in:
- dTDP-alpha-D-desosamine + Tylactone <=> H+ + dTDP + 20-deoxo-20-dihydro-12,13-deepoxyrosamicin (rxn43987)
Consumed in:
- NADPH + O2 + H+ + 20-deoxo-20-dihydro-12,13-deepoxyrosamicin => H2O + NADP + 20-deoxo-20-dihydrorosamicin (rxn43381)